Pathway figure: Glutamate excitotoxicity leads to neuronal necrosis and apoptosis
Paper: Molecular Mechanisms of Glutamate Toxicity in Parkinson’s Disease. Ji Wang, et al. Front Neurosci. 2020;14:585584. PMC7725716, F1
Possible Homo sapiens genes, matched automatically to the figure's text: NOS1, NOS2, NOS3, GRIN1, GRIN2A, GRIN2D, GRIN2B, GRIN2C, GRIN3A, GRIN3B, ATF2, CREB5, CREB3, CREB3L3, ATF1, CREB1, CREM, CREB3L2, CREB3L1, CREB3L4

Caption: Glutamate excitotoxicity leads to neuronal necrosis and apoptosis. Increased extracellular glutamate levels lead to overactivation of NMDARs and induce Ca2+ influx. Ca2+ influx increases nitric oxide synthase (NOS) activity. Through this enzyme, NO can react with superoxide radicals to generate ONOO–, thus causing serious oxidative damage to cellular contents. In addition, mitochondria are damaged by oxidation, leading to ATP depletion and cellular death. Excessive activation of extrasynaptic NMDARs leads to reduced CREB signaling, resulting in mitochondrial membrane-potential loss and cell death, while synaptic NMDARs affect the CREB pathway but do not induce apoptosis.
